Deoxyguanosine Kinase Deficiency
Organism: Homo sapiens
Source: DisGeNet, disease

Members (2):
DGUOK, SAMHD1